MNXR197844: L-arabitol:NAD+ 2-oxidoreductase (L-ribulose-forming)

Reaction: NADH (MNXM10) + beta-L-ribulofuranose (MNXM1371693) + H(+) (MNXM1) = L-arabinitol (MNXM740330) + NAD(+) (MNXM8)
Mass and charge balanced.
Compounds:
- NADH (MNXM10; chebi:57945), C21H27N7O14P2, charge -2, SMILES NC(=O)C1=CN([C@@H]2O[C@H](COP(=O)([O-])OP(=O)([O-])OC[C@H]3O[C@@H](N4C=NC5=C4N=CN=C5N)[C@H](O)[C@@H]3O)[C@@H](O)[C@H]2O)C=CC1
- beta-L-ribulofuranose (MNXM1371693; metacycM:CPD-24959), C5H10O5, charge 0, SMILES OC[C@]1(O)OC[C@H](O)[C@@H]1O
- H(+) (MNXM1; mnx:PROTON), H, charge 1, SMILES [H+]
- L-arabinitol (MNXM740330; chebi:18403), C5H12O5, charge 0, SMILES OC[C@H](O)C(O)[C@@H](O)CO
- NAD(+) (MNXM8; chebi:57540), C21H26N7O14P2, charge -1, SMILES NC(=O)C1=CC=C[N+]([C@@H]2O[C@H](COP(=O)([O-])OP(=O)([O-])OC[C@H]3O[C@@H](N4C=NC5=C4N=CN=C5N)[C@H](O)[C@@H]3O)[C@@H](O)[C@H]2O)=C1
EC numbers: 1.1.1.13 (L-arabinitol 2-dehydrogenase)

The same reaction in each source database:
- KEGG R02441 (L-arabitol:NAD+ 2-oxidoreductase (L-ribulose-forming)): L-Arabitol + NAD+ <=> L-Ribulose + NADH + H+
- ModelSEED rxn01764 (L-Arabitol:NAD+ 2-oxidoreductase (L-ribulose-forming); L-arabinitol (ribulose-forming) dehydrogenase; L-arabinitol 2-dehydrogenase; L-arabinitol dehydrogenase (ribulose-forming); L-arabinitol:NAD+ 2-oxidoreductase (L-ribulose-forming); R02441): NAD + L-Lyxitol = NADH + H+ + L-Ribulose
